Organism: Homo sapiens

Receptors in cell-cell communication lists:
NTRK 2/3 / NGFR: listed by Kirouac 2010

Ligand: neurotrophin 3 (NTF3)